Organism: Escherichia coli K-12 MG1655

Pathways:
phospholipid biosynthesis CDP-DG(14:0/15:0) II (PW001857); phospholipid biosynthesis CDP-DG(14:0/19:1(9Z)) (PW001804); phospholipid biosynthesis CDP-DG(14:0/19:1(9Z)) II (PW001858); phospholipid biosynthesis CDP-DG(15:0/10:0) (PW001805); phospholipid biosynthesis CDP-DG(15:0/10:0) II (PW001859); phospholipid biosynthesis CDP-DG(15:0/12:0) (PW001806); phospholipid biosynthesis CDP-DG(15:0/12:0) II (PW001861); phospholipid biosynthesis CDP-DG(15:0/12:0) III (PW001862); phospholipid biosynthesis CDP-DG(16:0/10:0) (PW001814); phospholipid biosynthesis CL(14:0/15:0cyclo/14:0/17:0cycw7c) (PW001029); phospholipid biosynthesis CL(14:0/16:0/14:0/14:0) (PW001031); phospholipid biosynthesis CL(14:0/16:0/14:0/16:0) (PW001032); phospholipid biosynthesis CL(14:0/16:0/14:0/16:1(9Z)) (PW001871); phospholipid biosynthesis CL(14:0/16:0/14:0/18:1(9Z)) (PW001033); phospholipid biosynthesis CL(14:0/16:0/14:0/19:0cycv8c) (PW001035); phospholipid biosynthesis CL(14:0/16:0/16:1(9Z)/14:0) (PW001036); phospholipid biosynthesis CL(14:0/16:0/18:1(9Z)/14:0) (PW001037); phospholipid biosynthesis CL(14:0/16:0/19:0cycv8c/14:0) (PW001038); phospholipid biosynthesis CL(14:0/16:1(9Z)/14:0/16:1(9Z)) (PW001039); phospholipid biosynthesis CL(14:0/16:1(9Z)/14:0/18:1(9Z)) (PW001040); phospholipid biosynthesis CL(14:0/16:1(9Z)/14:0/19:0cycv8c) (PW001041); phospholipid biosynthesis CL(14:0/16:1(9Z)/18:1(9Z)/14:0) (PW001042); phospholipid biosynthesis CL(14:0/16:1(9Z)/19:0cycv8c/14:0) (PW001043); phospholipid biosynthesis CL(14:0/18:1(9Z)/14:0/14:0) (PW001044); phospholipid biosynthesis CL(14:0/18:1(9Z)/14:0/17:0cycw7c) (PW001045); phospholipid biosynthesis CL(14:0/18:1(9Z)/14:0/18:1(9Z)) (PW001046); phospholipid biosynthesis CL(14:0/18:1(9Z)/14:0/19:0cycv8c) (PW001047); phospholipid biosynthesis CL(14:0/18:1(9Z)/17:0cycw7c/14:0) (PW001048); phospholipid biosynthesis CL(14:0/18:1(9Z)/19:0cycv8c/14:0) (PW001049); phospholipid biosynthesis CL(14:0/19:0cycv8c/14:0/17:0cycw7c) (PW001050); phospholipid biosynthesis CL(14:0/19:0cycv8c/14:0/19:0cycv8c) (PW001051); phospholipid biosynthesis CL(14:0/19:0cycv8c/17:0cycw7c/14:0) (PW001052); phospholipid biosynthesis CL(15:0cyclo/14:0/14:0/17:0cycw7c) (PW001053); phospholipid biosynthesis CL(15:0cyclo/14:0/16:1(9Z)/16:1(9Z)) (PW001054); phospholipid biosynthesis CL(15:0cyclo/14:0/17:0cycw7c/14:0) (PW001055); phospholipid biosynthesis CL(15:0cyclo/14:0/17:0cycw7c/17:0cycw7c) (PW001056); phospholipid biosynthesis CL(15:0cyclo/14:0/18:1(9Z)/18:1(9Z)) (PW001057); phospholipid biosynthesis CL(15:0cyclo/14:0/19:0cycv8c/19:0cycv8c) (PW001058); phospholipid biosynthesis CL(15:0cyclo/15:0cyclo/14:0/16:0) (PW001059); phospholipid biosynthesis CL(15:0cyclo/15:0cyclo/14:0/16:1(9Z)) (PW001060); phospholipid biosynthesis CL(15:0cyclo/15:0cyclo/14:0/18:1(9Z)) (PW001061); phospholipid biosynthesis CL(15:0cyclo/15:0cyclo/14:0/19:0cycv8c) (PW001062); phospholipid biosynthesis CL(15:0cyclo/15:0cyclo/16:0/14:0) (PW001066); phospholipid biosynthesis CL(15:0cyclo/15:0cyclo/16:0/16:1(9Z)) (PW001063); phospholipid biosynthesis CL(15:0cyclo/15:0cyclo/16:0/17:0cycw7c) (PW001067); phospholipid biosynthesis CL(15:0cyclo/15:0cyclo/16:0/18:1(9Z)) (PW001069); phospholipid biosynthesis CL(15:0cyclo/15:0cyclo/16:0/19:0cycv8c) (PW001070); phospholipid biosynthesis CL(15:0cyclo/15:0cyclo/16:1(9Z)/14:0) (PW001071); phospholipid biosynthesis CL(15:0cyclo/15:0cyclo/16:1(9Z)/16:0) (PW001072); phospholipid biosynthesis CL(15:0cyclo/15:0cyclo/16:1(9Z)/16:1(9Z)) (PW001068); phospholipid biosynthesis CL(15:0cyclo/15:0cyclo/16:1(9Z)/17:0cycw7c) (PW001073); phospholipid biosynthesis CL(15:0cyclo/15:0cyclo/16:1(9Z)/18:1(9Z)) (PW001074); phospholipid biosynthesis CL(15:0cyclo/15:0cyclo/16:1(9Z)/19:0cycv8c) (PW001075); phospholipid biosynthesis CL(15:0cyclo/15:0cyclo/17:0cycw7c/16:0) (PW001076); phospholipid biosynthesis CL(15:0cyclo/15:0cyclo/17:0cycw7c/16:1(9Z)) (PW001077); phospholipid biosynthesis CL(15:0cyclo/15:0cyclo/17:0cycw7c/17:0cycw7c) (PW001078); phospholipid biosynthesis CL(15:0cyclo/15:0cyclo/17:0cycw7c/18:1(9Z)) (PW001079); phospholipid biosynthesis CL(15:0cyclo/15:0cyclo/17:0cycw7c/19:0cycv8c) (PW001080); phospholipid biosynthesis CL(15:0cyclo/15:0cyclo/18:1(9Z)/14:0) (PW001081); phospholipid biosynthesis CL(15:0cyclo/15:0cyclo/18:1(9Z)/16:1(9Z)) (PW001083); phospholipid biosynthesis CL(15:0cyclo/15:0cyclo/18:1(9Z)/17:0cycw7c) (PW001084); phospholipid biosynthesis CL(15:0cyclo/15:0cyclo/18:1(9Z)/18:1(9Z)) (PW001085); phospholipid biosynthesis CL(15:0cyclo/15:0cyclo/18:1(9Z)/19:0cycv8c) (PW001086); phospholipid biosynthesis CL(15:0cyclo/15:0cyclo/19:0cycv8c/14:0) (PW001087); phospholipid biosynthesis CL(15:0cyclo/15:0cyclo/19:0cycv8c/15:0cyclo) (PW001088); phospholipid biosynthesis CL(15:0cyclo/15:0cyclo/19:0cycv8c/16:0) (PW001089); phospholipid biosynthesis CL(15:0cyclo/15:0cyclo/19:0cycv8c/16:1(9Z)) (PW001090); phospholipid biosynthesis CL(15:0cyclo/15:0cyclo/19:0cycv8c/17:0cycw7c) (PW001091); phospholipid biosynthesis CL(15:0cyclo/15:0cyclo/19:0cycv8c/18:1(9Z)) (PW001092); phospholipid biosynthesis CL(15:0cyclo/15:0cyclo/19:0cycv8c/19:0cycv8c) (PW001093); phospholipid biosynthesis CL(15:0cyclo/16:0/14:0/15:0cyclo) (PW001094); phospholipid biosynthesis CL(15:0cyclo/16:0/15:0cyclo/14:0) (PW001095); phospholipid biosynthesis CL(15:0cyclo/16:0/15:0cyclo/16:1(9Z)) (PW001096); phospholipid biosynthesis CL(15:0cyclo/16:0/15:0cyclo/17:0cycw7c) (PW001097); phospholipid biosynthesis CL(15:0cyclo/16:0/15:0cyclo/18:1(9Z)) (PW001098); phospholipid biosynthesis CL(15:0cyclo/16:0/15:0cyclo/19:0cycv8c) (PW001099); phospholipid biosynthesis CL(15:0cyclo/16:0/16:0/16:0) (PW001100); phospholipid biosynthesis CL(15:0cyclo/16:0/16:0/16:1(9Z)) (PW001102); phospholipid biosynthesis CL(15:0cyclo/16:0/16:0/17:0cycw7c) (PW001103); phospholipid biosynthesis CL(15:0cyclo/16:0/16:0/18:1(9Z)) (PW001104); phospholipid biosynthesis CL(15:0cyclo/16:0/16:0/19:0cycv8c) (PW001105); phospholipid biosynthesis CL(15:0cyclo/16:0/16:1(9Z)/15:0cyclo) (PW001107); phospholipid biosynthesis CL(15:0cyclo/16:0/16:1(9Z)/16:0) (PW001106); phospholipid biosynthesis CL(15:0cyclo/16:0/16:1(9Z)/16:1(9Z)) (PW001108); phospholipid biosynthesis CL(15:0cyclo/16:0/17:0cycw7c/15:0cyclo) (PW001101); phospholipid biosynthesis CL(15:0cyclo/16:0/17:0cycw7c/16:0) (PW001109); phospholipid biosynthesis CL(15:0cyclo/16:0/17:0cycw7c/17:0cycw7c) (PW001110); phospholipid biosynthesis CL(15:0cyclo/16:0/18:1(9Z)/15:0cyclo) (PW001111); phospholipid biosynthesis CL(15:0cyclo/16:0/18:1(9Z)/16:0) (PW001112); phospholipid biosynthesis CL(15:0cyclo/16:0/18:1(9Z)/18:1(9Z)) (PW001113); phospholipid biosynthesis CL(15:0cyclo/16:0/19:0cycv8c/16:0) (PW001115); phospholipid biosynthesis CL(15:0cyclo/16:1(9Z)/14:0/15:0cyclo) (PW001117); phospholipid biosynthesis CL(15:0cyclo/16:1(9Z)/14:0/16:1(9Z)) (PW001118); phospholipid biosynthesis CL(15:0cyclo/16:1(9Z)/15:0cyclo/14:0) (PW001119); phospholipid biosynthesis CL(15:0cyclo/16:1(9Z)/15:0cyclo/16:1(9Z)) (PW001120); phospholipid biosynthesis CL(15:0cyclo/16:1(9Z)/15:0cyclo/17:0cycw7c) (PW001121); phospholipid biosynthesis CL(15:0cyclo/16:1(9Z)/15:0cyclo/18:1(9Z)) (PW001122); phospholipid biosynthesis CL(15:0cyclo/16:1(9Z)/15:0cyclo/19:0cycv8c) (PW001123); phospholipid biosynthesis CL(15:0cyclo/16:1(9Z)/16:0/16:0) (PW001124); phospholipid biosynthesis CL(15:0cyclo/16:1(9Z)/16:0/16:1(9Z)) (PW001125); phospholipid biosynthesis CL(15:0cyclo/16:1(9Z)/16:1(9Z)/14:0) (PW001126); phospholipid biosynthesis CL(15:0cyclo/16:1(9Z)/16:1(9Z)/15:0cyclo) (PW001127); phospholipid biosynthesis CL(15:0cyclo/16:1(9Z)/16:1(9Z)/16:0) (PW001128); phospholipid biosynthesis CL(15:0cyclo/16:1(9Z)/16:1(9Z)/16:1(9Z)) (PW001129); phospholipid biosynthesis CL(15:0cyclo/16:1(9Z)/16:1(9Z)/17:0cycw7c) (PW001130); phospholipid biosynthesis CL(15:0cyclo/16:1(9Z)/16:1(9Z)/18:1(9Z)) (PW001131); phospholipid biosynthesis CL(15:0cyclo/16:1(9Z)/16:1(9Z)/19:0cycv8c) (PW001132); phospholipid biosynthesis CL(15:0cyclo/16:1(9Z)/17:0cycw7c/15:0cyclo) (PW001133); phospholipid biosynthesis CL(15:0cyclo/16:1(9Z)/17:0cycw7c/16:1(9Z)) (PW001134); phospholipid biosynthesis CL(15:0cyclo/16:1(9Z)/17:0cycw7c/17:0cycw7c) (PW001135); phospholipid biosynthesis CL(15:0cyclo/16:1(9Z)/18:1(9Z)/15:0cyclo) (PW001136); phospholipid biosynthesis CL(15:0cyclo/16:1(9Z)/18:1(9Z)/16:1(9Z)) (PW001137); phospholipid biosynthesis CL(15:0cyclo/16:1(9Z)/18:1(9Z)/18:1(9Z)) (PW001138); phospholipid biosynthesis CL(15:0cyclo/16:1(9Z)/19:0cycv8c/15:0cyclo) (PW001139); phospholipid biosynthesis CL(15:0cyclo/16:1(9Z)/19:0cycv8c/16:1(9Z)) (PW001140); phospholipid biosynthesis CL(15:0cyclo/17:0cycw7c/14:0/14:0) (PW001142); phospholipid biosynthesis CL(15:0cyclo/17:0cycw7c/14:0/17:0cycw7c) (PW001143); phospholipid biosynthesis CL(15:0cyclo/17:0cycw7c/15:0cyclo/17:0cycw7c) (PW001144); phospholipid biosynthesis CL(15:0cyclo/17:0cycw7c/16:0/16:0) (PW001145); phospholipid biosynthesis CL(15:0cyclo/17:0cycw7c/16:0/17:0cycw7c) (PW001146); phospholipid biosynthesis CL(15:0cyclo/17:0cycw7c/16:1(9Z)/16:1(9Z)) (PW001147); phospholipid biosynthesis CL(15:0cyclo/17:0cycw7c/16:1(9Z)/17:0cycw7c) (PW001148); phospholipid biosynthesis CL(15:0cyclo/17:0cycw7c/17:0cycw7c)/16:0) (PW001151); phospholipid biosynthesis CL(15:0cyclo/17:0cycw7c/17:0cycw7c/14:0) (PW001149); phospholipid biosynthesis CL(15:0cyclo/17:0cycw7c/17:0cycw7c/15:0cyclo) (PW001150); phospholipid biosynthesis CL(15:0cyclo/17:0cycw7c/17:0cycw7c/16:1(9Z)) (PW001152); phospholipid biosynthesis CL(15:0cyclo/17:0cycw7c/17:0cycw7c/17:0cycw7c) (PW001153); phospholipid biosynthesis CL(15:0cyclo/17:0cycw7c/17:0cycw7c/18:1(9Z)) (PW001154); phospholipid biosynthesis CL(15:0cyclo/17:0cycw7c/17:0cycw7c/19:0cycv8c) (PW001155); phospholipid biosynthesis CL(15:0cyclo/17:0cycw7c/18:1(9Z)/17:0cycw7c) (PW001156); phospholipid biosynthesis CL(15:0cyclo/17:0cycw7c/18:1(9Z)/18:1(9Z)) (PW001157); phospholipid biosynthesis CL(15:0cyclo/17:0cycw7c/19:0cycv8c/17:0cycw7c) (PW001158); phospholipid biosynthesis CL(15:0cyclo/18:1(9Z)/14:0/15:0cyclo) (PW001159); phospholipid biosynthesis CL(15:0cyclo/18:1(9Z)/14:0/18:1(9Z)) (PW001160); phospholipid biosynthesis CL(15:0cyclo/18:1(9Z)/15:0cyclo/14:0) (PW001161); phospholipid biosynthesis CL(15:0cyclo/18:1(9Z)/15:0cyclo/17:0cycw7c) (PW001162); phospholipid biosynthesis CL(15:0cyclo/18:1(9Z)/15:0cyclo/18:1(9Z)) (PW001163); phospholipid biosynthesis CL(15:0cyclo/18:1(9Z)/15:0cyclo/19:0cycv8c) (PW001164); phospholipid biosynthesis CL(15:0cyclo/18:1(9Z)/16:0/16:0) (PW001165); phospholipid biosynthesis CL(15:0cyclo/18:1(9Z)/16:0/18:1(9Z)) (PW001166); phospholipid biosynthesis CL(15:0cyclo/18:1(9Z)/16:1(9Z)/16:1(9Z)) (PW001167); phospholipid biosynthesis CL(15:0cyclo/18:1(9Z)/16:1(9Z)/18:1(9Z)) (PW001168); phospholipid biosynthesis CL(15:0cyclo/18:1(9Z)/17:0cycw7c/15:0cyclo) (PW001169); phospholipid biosynthesis CL(15:0cyclo/18:1(9Z)/17:0cycw7c/17:0cycw7c) (PW001170); phospholipid biosynthesis CL(15:0cyclo/18:1(9Z)/17:0cycw7c/18:1(9Z)) (PW001171); phospholipid biosynthesis CL(15:0cyclo/18:1(9Z)/18:1(9Z)/14:0) (PW001172); phospholipid biosynthesis CL(15:0cyclo/18:1(9Z)/18:1(9Z)/15:0cyclo) (PW001173); phospholipid biosynthesis CL(15:0cyclo/18:1(9Z)/18:1(9Z)/16:0) (PW001174); phospholipid biosynthesis CL(15:0cyclo/18:1(9Z)/18:1(9Z)/16:1(9Z)) (PW001175); phospholipid biosynthesis CL(15:0cyclo/18:1(9Z)/18:1(9Z)/17:0cycw7c) (PW001176); phospholipid biosynthesis CL(15:0cyclo/18:1(9Z)/18:1(9Z)/18:1(9Z)) (PW001177); phospholipid biosynthesis CL(15:0cyclo/18:1(9Z)/18:1(9Z)/19:0cycv8c) (PW001178); phospholipid biosynthesis CL(15:0cyclo/18:1(9Z)/19:0cycv8c/15:0cyclo) (PW001179); phospholipid biosynthesis CL(15:0cyclo/18:1(9Z)/19:0cycv8c/18:1(9Z)) (PW001180); phospholipid biosynthesis CL(15:0cyclo/19:0cycv8c/14:0/15:0cyclo) (PW001182); phospholipid biosynthesis CL(15:0cyclo/19:0cycv8c/14:0/19:0cycv8c) (PW001183); phospholipid biosynthesis CL(15:0cyclo/19:0cycv8c/15:0cyclo/14:0) (PW001184); phospholipid biosynthesis CL(15:0cyclo/19:0cycv8c/15:0cyclo/17:0cycw7c) (PW001187); phospholipid biosynthesis CL(15:0cyclo/19:0cycv8c/15:0cyclo/19:0cycv8c) (PW001188); phospholipid biosynthesis CL(15:0cyclo/19:0cycv8c/16:0/16:0) (PW001189); phospholipid biosynthesis CL(15:0cyclo/19:0cycv8c/16:1(9Z)/16:1(9Z)) (PW001191); phospholipid biosynthesis CL(15:0cyclo/19:0cycv8c/17:0cycw7c/15:0cyclo) (PW001193); phospholipid biosynthesis CL(15:0cyclo/19:0cycv8c/17:0cycw7c/17:0cycw7c) (PW001195); phospholipid biosynthesis CL(15:0cyclo/19:0cycv8c/18:1(9Z)/18:1(9Z)) (PW001196); phospholipid biosynthesis CL(15:0cyclo/19:0cycv8c/18:1(9Z)/19:0cycv8c) (PW001197); phospholipid biosynthesis CL(15:0cyclo/19:0cycv8c/19:0cycv8c/14:0) (PW001198); phospholipid biosynthesis CL(15:0cyclo/19:0cycv8c/19:0cycv8c/15:0cyclo) (PW001199); phospholipid biosynthesis CL(15:0cyclo/19:0cycv8c/19:0cycv8c/18:1(9Z)) (PW001202); phospholipid biosynthesis CL(16:0/14:0/14:0/14:0) (PW001204); phospholipid biosynthesis CL(16:0/14:0/14:0/16:0) (PW001205); phospholipid biosynthesis CL(16:0/14:0/14:0/16:1(9Z)) (PW001206); phospholipid biosynthesis CL(16:0/14:0/14:0/18:1(9Z)) (PW001207); phospholipid biosynthesis CL(16:0/14:0/14:0/19:0cycv8c) (PW001208); phospholipid biosynthesis CL(16:0/14:0/16:0/14:0) (PW001209); phospholipid biosynthesis CL(16:0/14:0/16:1(9Z)/14:0) (PW001213); phospholipid biosynthesis CL(16:0/14:0/16:1(9Z)/16:1(9Z)) (PW001214); phospholipid biosynthesis CL(16:0/14:0/17:0cycw7c/17:0cycw7c) (PW001215); phospholipid biosynthesis CL(16:0/14:0/18:1(9Z)/14:0) (PW001216); phospholipid biosynthesis CL(16:0/14:0/18:1(9Z)/18:1(9Z)) (PW001217); phospholipid biosynthesis CL(16:0/14:0/19:0cycv8c/14:0) (PW001218); phospholipid biosynthesis CL(16:0/15:0cyclo/14:0/15:0cyclo) (PW001220); phospholipid biosynthesis CL(16:0/15:0cyclo/15:0cyclo/14:0) (PW001221); phospholipid biosynthesis CL(16:0/15:0cyclo/15:0cyclo/16:1(9Z)) (PW001222); phospholipid biosynthesis CL(16:0/15:0cyclo/15:0cyclo/17:0cycw7c) (PW001223); phospholipid biosynthesis CL(16:0/15:0cyclo/15:0cyclo/18:1(9Z)) (PW001224); phospholipid biosynthesis CL(16:0/15:0cyclo/15:0cyclo/19:0cycv8c) (PW001225); phospholipid biosynthesis CL(16:0/15:0cyclo/16:0/16:0) (PW001226); phospholipid biosynthesis CL(16:0/15:0cyclo/16:0/16:1(9Z)) (PW001227); phospholipid biosynthesis CL(16:0/15:0cyclo/16:0/17:0cycw7c) (PW001228); phospholipid biosynthesis CL(16:0/15:0cyclo/16:0/18:1(9Z)) (PW001229); phospholipid biosynthesis CL(16:0/15:0cyclo/16:0/19:0cycv8c) (PW001230); phospholipid biosynthesis CL(16:0/15:0cyclo/16:1(9Z)/15:0cyclo) (PW001231); phospholipid biosynthesis CL(16:0/15:0cyclo/16:1(9Z)/16:0) (PW001232); phospholipid biosynthesis CL(16:0/15:0cyclo/16:1(9Z)/16:1(9Z)) (PW001235); phospholipid biosynthesis CL(16:0/15:0cyclo/17:0cycw7c/15:0cyclo) (PW001236); phospholipid biosynthesis CL(16:0/15:0cyclo/17:0cycw7c/16:0) (PW001237); phospholipid biosynthesis CL(16:0/15:0cyclo/17:0cycw7c/17:0cycw7c) (PW001238); phospholipid biosynthesis CL(16:0/15:0cyclo/18:1(9Z)/15:0cyclo) (PW001239); phospholipid biosynthesis CL(16:0/15:0cyclo/18:1(9Z)/16:0) (PW001242); phospholipid biosynthesis CL(16:0/15:0cyclo/18:1(9Z)/18:1(9Z)) (PW001243); phospholipid biosynthesis CL(16:0/15:0cyclo/19:0cycv8c/15:0cyclo) (PW001245); phospholipid biosynthesis CL(16:0/15:0cyclo/19:0cycv8c/16:0) (PW001246); phospholipid biosynthesis CL(16:0/16:0/14:0/14:0) (PW001250); phospholipid biosynthesis CL(16:0/16:0/14:0/16:1(9Z)) (PW001252); phospholipid biosynthesis CL(16:0/16:0/14:0/17:0cycw7c) (PW001254); phospholipid biosynthesis CL(16:0/16:0/14:0/18:1(9Z)) (PW001255); phospholipid biosynthesis CL(16:0/16:0/14:0/19:0cycv8c) (PW001256); phospholipid biosynthesis CL(16:0/16:0/16:0/17:0cycw7c) (PW001257); phospholipid biosynthesis CL(16:0/16:0/16:0/18:1(9Z)) (PW001258); phospholipid biosynthesis CL(16:0/16:0/16:0/19:0cycv8c) (PW001259); phospholipid biosynthesis CL(16:0/16:0/16:1(9Z)/14:0) (PW001260); phospholipid biosynthesis CL(16:0/16:0/16:1(9Z)/15:0cyclo) (PW001261); phospholipid biosynthesis CL(16:0/16:0/16:1(9Z)/16:0) (PW001264); phospholipid biosynthesis CL(16:0/16:0/16:1(9Z)/16:1(9Z)) (PW001265); phospholipid biosynthesis CL(16:0/16:0/16:1(9Z)/17:0cycw7c) (PW001267); phospholipid biosynthesis CL(16:0/16:0/16:1(9Z)/18:1(9Z)) (PW001268); phospholipid biosynthesis CL(16:0/16:0/16:1(9Z)/19:0cycv8c) (PW001269); phospholipid biosynthesis CL(16:0/16:0/17:0cycw7c/14:0) (PW001270); phospholipid biosynthesis CL(16:0/16:0/17:0cycw7c/15:0cyclo) (PW001271); phospholipid biosynthesis CL(16:0/16:0/17:0cycw7c/16:0) (PW001272); phospholipid biosynthesis CL(16:0/16:0/17:0cycw7c/16:1(9Z)) (PW001273); phospholipid biosynthesis CL(16:0/16:0/17:0cycw7c/17:0cycw7c) (PW001274); phospholipid biosynthesis CL(16:0/16:0/17:0cycw7c/18:1(9Z)) (PW001277); phospholipid biosynthesis CL(16:0/16:0/18:1(9Z)/14:0) (PW001266); phospholipid biosynthesis CL(16:0/16:0/18:1(9Z)/15:0cyclo) (PW001279); phospholipid biosynthesis CL(16:0/16:0/18:1(9Z)/16:0) (PW001280); phospholipid biosynthesis CL(16:0/16:0/18:1(9Z)/16:1(9Z)) (PW001281); phospholipid biosynthesis CL(16:0/16:0/18:1(9Z)/17:0cycw7c) (PW001282); phospholipid biosynthesis CL(16:0/16:0/18:1(9Z)/18:1(9Z)) (PW001283); phospholipid biosynthesis CL(16:0/16:0/18:1(9Z)/19:0cycv8c) (PW001284); phospholipid biosynthesis CL(16:0/16:0/19:0cycv8c/14:0) (PW001285); phospholipid biosynthesis CL(16:0/16:0/19:0cycv8c/15:0cyclo) (PW001286); phospholipid biosynthesis CL(16:0/16:0/19:0cycv8c/16:0) (PW001287); phospholipid biosynthesis CL(16:0/16:0/19:0cycv8c/16:1(9Z)) (PW001288); phospholipid biosynthesis CL(16:0/16:0/19:0cycv8c/18:1(9Z)) (PW001290); phospholipid biosynthesis CL(16:0/16:1(9Z)/14:0/14:0) (PW001293); phospholipid biosynthesis CL(16:0/16:1(9Z)/14:0/16:0) (PW001294); phospholipid biosynthesis CL(16:0/16:1(9Z)/14:0/16:1(9Z)) (PW001295); phospholipid biosynthesis CL(16:0/16:1(9Z)/16:0/14:0) (PW001296); phospholipid biosynthesis CL(16:0/16:1(9Z)/16:0/16:1(9Z)) (PW001297); phospholipid biosynthesis CL(16:0/16:1(9Z)/16:0/17:0cycw7c) (PW001303); phospholipid biosynthesis CL(16:0/16:1(9Z)/16:0/18:1(9Z)) (PW001305); phospholipid biosynthesis CL(16:0/16:1(9Z)/16:0/19:0cycv8c) (PW001306); phospholipid biosynthesis CL(16:0/16:1(9Z)/16:1(9Z)/14:0) (PW001307); phospholipid biosynthesis CL(16:0/16:1(9Z)/16:1(9Z)/16:0) (PW001308); phospholipid biosynthesis CL(16:0/16:1(9Z)/16:1(9Z)/16:1(9Z)) (PW001311); phospholipid biosynthesis CL(16:0/16:1(9Z)/16:1(9Z)/17:0cycw7c) (PW001312); phospholipid biosynthesis CL(16:0/16:1(9Z)/16:1(9Z)/18:1(9Z)) (PW001313); phospholipid biosynthesis CL(16:0/16:1(9Z)/17:0cycw7c/16:0) (PW001315); phospholipid biosynthesis CL(16:0/16:1(9Z)/17:0cycw7c/16:1(9Z)) (PW001325); phospholipid biosynthesis CL(16:0/16:1(9Z)/17:0cycw7c/17:0cycw7c) (PW001327); phospholipid biosynthesis CL(16:0/16:1(9Z)/18:1(9Z)/16:0) (PW001328); phospholipid biosynthesis CL(16:0/16:1(9Z)/18:1(9Z)/16:1(9Z)) (PW001329); phospholipid biosynthesis CL(16:0/16:1(9Z)/18:1(9Z)/18:1(9Z)) (PW001330); phospholipid biosynthesis CL(16:0/16:1(9Z)/19:0cycv8c/16:0) (PW001335); phospholipid biosynthesis CL(16:0/16:1(9Z)/19:0cycv8c/16:1(9Z)) (PW001336); phospholipid biosynthesis CL(16:0/17:0cycw7c/14:0/16:0) (PW001338); phospholipid biosynthesis CL(16:0/17:0cycw7c/14:0/17:0cycw7c) (PW001339); phospholipid biosynthesis CL(16:0/17:0cycw7c/16:0/14:0) (PW001342); phospholipid biosynthesis CL(16:0/17:0cycw7c/16:0/17:0cycw7c) (PW001343); phospholipid biosynthesis CL(16:0/17:0cycw7c/16:1(9Z)/16:1(9Z)) (PW001344); phospholipid biosynthesis CL(16:0/17:0cycw7c/16:1(9Z)/17:0cycw7c) (PW001345); phospholipid biosynthesis CL(16:0/17:0cycw7c/17:0cycw7c/14:0) (PW001346); phospholipid biosynthesis CL(16:0/17:0cycw7c/17:0cycw7c/16:1(9Z)) (PW001347); phospholipid biosynthesis CL(16:0/17:0cycw7c/17:0cycw7c/17:0cycw7c) (PW001351); phospholipid biosynthesis CL(16:0/17:0cycw7c/17:0cycw7c/18:1(9Z)) (PW001348); phospholipid biosynthesis CL(16:0/17:0cycw7c/17:0cycw7c/19:0cycv8c) (PW001349); phospholipid biosynthesis CL(16:0/17:0cycw7c/18:1(9Z)/17:0cycw7c) (PW001350); phospholipid biosynthesis CL(16:0/17:0cycw7c/18:1(9Z)/18:1(9Z)) (PW001352); phospholipid biosynthesis CL(16:0/17:0cycw7c/19:0cycv8c/17:0cycw7c) (PW001353); phospholipid biosynthesis CL(16:0/18:1(9Z)/14:0/14:0) (PW001355); phospholipid biosynthesis CL(16:0/18:1(9Z)/14:0/16:0) (PW001356); phospholipid biosynthesis CL(16:0/18:1(9Z)/14:0/18:1(9Z)) (PW001357); phospholipid biosynthesis CL(16:0/18:1(9Z)/16:0/14:0) (PW001358); phospholipid biosynthesis CL(16:0/18:1(9Z)/16:0/17:0cycw7c) (PW001359); phospholipid biosynthesis CL(16:0/18:1(9Z)/16:0/18:1(9Z)) (PW001360); phospholipid biosynthesis CL(16:0/18:1(9Z)/16:0/19:0cycv8c) (PW001361); phospholipid biosynthesis CL(16:0/18:1(9Z)/16:1(9Z)/16:1(9Z)) (PW001362); phospholipid biosynthesis CL(16:0/18:1(9Z)/16:1(9Z)/18:1(9Z)) (PW001363); phospholipid biosynthesis CL(16:0/18:1(9Z)/17:0cycw7c/16:0) (PW001364)

Protein: Phosphatidylserine decarboxylase proenzyme (psd, b4160, UniProt P0A8K1); also called Phosphatidylserine decarboxylase alpha chain, Phosphatidylserine decarboxylase beta chain (part 2 of 3)